Relations of Homo sapiens GPR19 in Comparative Toxicogenomics Database, through Pathway Commons
Gene-to-gene relations here were derived automatically, often by joining two papers through a shared chemical. They need not mean that one gene acts on the other.

GPR19 has its expression controlled by NOG [PMID 27188386].
GPR19 is affected by 4,4'-sulfonyldiphenol [PMID 31601247]; CGP 52608 [PMID 28238834]; FR900359 [PMID 37730182]; all-trans-retinoic acid [PMID 21934132, 33167477]; benzo[a]pyrene [PMID 27901495, 30157460]; calcitriol [PMID 21592394]; cyclosporin A [PMID 22147139, 27989131]; cytarabine [PMID 21198554]; disodium selenite [PMID 18175754]; dorsomorphin [PMID 27188386]; ethyl methanesulfonate [PMID 23649840]; formaldehyde [PMID 23649840]; iron dichloride [PMID 35984750]; methyl methanesulfonate [PMID 23649840]; nickel atom [PMID 24768652]; phenylmercury acetate [PMID 26272509, 27188386]; quercitrin [PMID 25193878]; testosterone [PMID 21592394]; trichostatin A [PMID 24935251, 26272509, 26705709, 27188386]; valproic acid [PMID 21427059, 24383497, 25979313, 29154799]; vorinostat [PMID 27188386].
GPR19 is in a complex with RORA.